Aminosugars metabolism in an organism that the file does not name
Subsystem of OptFlux repository model iAP358, a genome-scale metabolic model of an organism that the file does not name. It holds 8 reactions.

1. glmU
   acetyl-CoA + D-glucosamine 1-phosphate → coenzyme A + N-acetyl-alpha-D-glucosamine 1-phosphate  (cytoplasm)

2. glmU
   N-acetyl-alpha-D-glucosamine 1-phosphate + UTP ⇌ UDP-N-acetyl-D-glucosamine + diphosphate  (cytoplasm)

3. murA1
   UDP-N-acetyl-D-glucosamine + phosphoenolpyruvate ⇌ UDP-N-acetyl-3-O-(1-carboxyvinyl)-D-glucosamine + phosphate  (cytoplasm)

4. murB
   NADPH + UDP-N-acetyl-3-O-(1-carboxyvinyl)-D-glucosamine → NADP(+) + UDP-N-acetylmuramate  (cytoplasm)

5. murA2
   UDP-N-acetyl-D-glucosamine + phosphoenolpyruvate ⇌ UDP-N-acetyl-3-O-(1-carboxyvinyl)-D-glucosamine + phosphate  (cytoplasm)

6. nagA
   N-acetyl-D-glucosamine 6-phosphate + H2O ⇌ acetate + D-glucosamine 6-phosphate  (cytoplasm)

7. femD
   D-glucosamine 1-phosphate ⇌ D-glucosamine 6-phosphate  (cytoplasm)

8. nagB
   H2O + D-glucosamine 6-phosphate ⇌ D-fructose 6-phosphate + NH3  (cytoplasm)